Automatic matches of the figure's words to Homo sapiens gene names (unchecked): STAT3, RELB, TP53, MYC, EGR1, CEBPA, STAT1, TEC, SP1, RELA, REL, NFKBIA, IRF1, NFKB1, HIF1A

Caption: Differential NF-κB pathway activation by 65–79*SE and 65–79*PE under M1 (A,B) or M2 (C,D) polarizing conditions. The diagrams were generated through the use of IPA (Qiagen Inc. https://www.qiagenbioinformatics.com/products/ingenuity-pathway-analysis).
Paper: HLA-DRB1 allelic epitopes that associate with autoimmune disease risk or protection activate reciprocal macrophage polarization. Vincent van Drongelen, et al. Sci Rep. 2021;11:2599. PMC7844024, F8
Pathway figure: Differential NFKB pathway activation by 65–79*SE and 65–79*PE under M1 (A,B) or M2 (C,D) polarizing conditions
